3,4,5,3',4'-pentachlorobiphenyl
Cavia porcellus, Comparative Toxicogenomics Database, MeSH C023035

3,4,5,3',4'-pentachlorobiphenyl results in increased activity of protein:
- AHR (PMID 25654323)
